Scn1b (sodium voltage-gated channel beta subunit 1)
Rattus norvegicus, PhosphoSitePlus regulatory sites

Protein type: Channel, sodium; Membrane protein, integral
UniProt: Q00954

Modified sites with a known effect (1):
- Y200 phosphorylation: AQENASEyLAITSES | function: molecular association, regulation | protein binding: ANK1 (disrupted) | PMID 11997395
